Compound: 4-O-beta-D-Glucosyl-sinapate
KEGG compound C02919

[Properties]
- Formula: C17H22O10
- Exact mass: 386.1213
- Mol weight: 386.3506

[Reactions]
- UDP-glucose + Sinapate <=> UDP + 4-O-beta-D-Glucosyl-sinapate (R08533, EC 2.4.1.126)

[Cross-references]
- PubChem: 5842
- ChEBI: 141763 145341 18428
- NIKKAJI: J489.598C
